CTP biosynthesis via salvage pathway in Bacillus cytotoxicus (strain DSM 22905 / CIP 110041 / 391-98 / NVH 391-98)

Class: Pyrimidine metabolism

Sub-pathway: CTP from cytidine
Step 1 of 3: Uridine kinase, gene udk (Bcer98_3093), UniProt A7GT59, EC 2.7.1.48
  uridine + ATP = UMP + ADP + H(+) [RHEA:16825]
  cytidine + ATP = CMP + ADP + H(+) [RHEA:24674]
  Location: Cytoplasm
  Evidence for the pathway: by sequence model
